# phenylalanyl-tRNA synthetase

Organism: Escherichia coli K-12

## Subunits
Phenylalanyl-tRNA synthetase alpha chain (pheS, UniProt P08312), 2 copies, EC 6.1.1.20. Involved in nucleotide binding. ATP + L-phenylalanine + tRNA(Phe) = AMP + diphosphate + L-phenylalanyl-tRNA(Phe).
Phenylalanyl-tRNA synthetase beta chain (pheT, UniProt P07395), 2 copies, EC 6.1.1.20. Involved in RNA binding. ATP + L-phenylalanine + tRNA(Phe) = AMP + diphosphate + L-phenylalanyl-tRNA(Phe).

## Reactions catalysed
L-Phenylalanine + Adenosine triphosphate + Hydrogen Ion + tRNA(Phe) => Adenosine monophosphate + Pyrophosphate + L-Phenylalanyl-tRNA(Phe)